sedoheptulokinase
EC 2.7.1.14
Class: Transferases > Transferring phosphorus-containing groups > Phosphotransferases with an alcohol group as acceptor
Systematic name: ATP:sedoheptulose 7-phosphotransferase
Also called: heptulokinase; sedoheptulokinase (phosphorylating)

Reaction:
* ATP + sedoheptulose = ADP + sedoheptulose 7-phosphate

Reactions in KEGG:
* ATP + Sedoheptulose <=> ADP + Sedoheptulose 7-phosphate (R01844)

Substrates:
* ATP; sedoheptulose

Products:
* ADP; sedoheptulose 7-phosphate

Pathways:
* Pentose phosphate pathway (map00030)
* Metabolic pathways (map01100)

Orthologs:
* sedoheptulokinase (SHPK, K11214): human SHPK

History:
* EC 2.7.1.14 created 1961

References:
* Ebata M et al. The enzymic phosphorylation of sedoheptulose. J Biochem (Tokyo) 42:715-725 (1955)
